Target: CHEBI:166824+CHEBI:53000+HLA-DPA1+HLA-DRB5
Organism: Homo sapiens
Identifier: complex of CHEBI:166824_CHEBI:53000_P20036_Q30154

Regulation collected from pathway and interaction resources:
1. LAG3 (Lymphocyte activation gene 3 protein) inhibits CHEBI:166824+CHEBI:53000+HLA-DPA1+HLA-DRB5 [SIGNOR; PMID 35413245]